HSP150 (SGD:S000003695)
Organism: Saccharomyces cerevisiae S288C
Type: Gene Ontology causal activity model

Annotated activities:
- HSP150 has ATP hydrolysis activity [PMID 21446055]
- HSP150 acts in fungal-type cell wall organization [PMID 10407261]
- HSP150 has structural constituent of cell wall [PMID 10209754]
Other statements:
- HSP150 (located in cellular bud scar) [PMID 16278454]
- HSP150 (located in cytosol) [PMID 26928762]
- HSP150 (located in extracellular region) [PMID 19129178]
- HSP150 (located in fungal-type cell wall) [PMID 9192695]